FCN1 (Homo sapiens): relations recorded in Comparative Toxicogenomics Database

FCN1 is affected by 2,2',4,4'-Tetrabromodiphenyl ether [PMID 23146750, 31675489]; 2,4,6-tribromophenol [PMID 31675489]; 2,4-dibromophenyl 2,4,6-tribromophenyl ether [PMID 31675489]; 3,3',5,5'-tetrabromobisphenol A [PMID 31675489]; Acetylglucosamine; Delta(9)-tetrahydrocannabinol [PMID 32103029]; benzo[a]pyrene [PMID 27901495]; bisphenol A [PMID 31675489]; butanal [PMID 26079696]; copper(II) sulfate [PMID 19549813]; decabromodiphenyl ether [PMID 31675489]; methotrexate [PMID 24449571]; nickel atom [PMID 24768652, 25583101]; sodium dichromate [PMID 17685462].